robo3 (ZFIN:ZDB-GENE-000209-4)
GO-CAM causal activity model. Organism: Danio rerio.

Annotated activities:
- robo3 acts causally upstream of or within determination of ventral identity [mutant phenotype: PMID 16129585]
- robo3 acts causally upstream of or within axon extension [mutant phenotype: PMID 16129585]
- robo3 acts causally upstream of or within axon midline choice point recognition [mutant phenotype: PMID 19496826]
- robo3 acts causally upstream of or within axon guidance [genetic interaction: PMID 18061159]
- robo3 acts causally upstream of or within commissural neuron axon guidance [mutant phenotype: PMID 19496826]
- robo3 has protein binding [physical interaction: PMID 19765300]
Other statements:
- robo3 (located in plasma membrane) [direct assay: PMID 16129585]